Hydrogen sulfide biosynthesis in Pseudoalteromonas translucida (strain TAC 125)

Class: Sulfur metabolism

Sub-pathway: sulfite from sulfate
Step 1 of 3: Sulfate adenylyltransferase subunit 2, gene cysD (PSHAa0212), UniProt Q3ILR0, EC 2.7.7.4
  sulfate + ATP + H(+) = adenosine 5'-phosphosulfate + diphosphate [RHEA:18133]
  Evidence for the pathway: by sequence model

Sub-pathway: hydrogen sulfide from sulfite (NADPH route)
Step 1 of 1: Sulfite reductase [NADPH] hemoprotein beta-component, gene cysI (PSHAa0155), UniProt Q3IFM1, EC 1.8.1.2
  hydrogen sulfide + 3 NADP(+) + 3 H2O = sulfite + 3 NADPH + 4 H(+) [RHEA:13801]
  Cofactors: siroheme, [4Fe-4S] cluster
  Function: Component of the sulfite reductase complex that catalyzes the 6-electron reduction of sulfite to sulfide. This is one of several activities required for the biosynthesis of L-cysteine from sulfate.
  Evidence for the pathway: by sequence model
